HypR regulon
Mesorhizobium sp. BNC1, RegPrecise 3

Biological process: Proline and 4-hydrohyproline utilization
Effector: Proline
Regulator family: GntR/Others
Regulator locus tag: Meso_2569
Regulog: HypR - Rhizobiales
Regulator type: Transcription factor
Regulation mode: activator (repressor)
Size: 2 genes in 2 operons
Method: comparative genomics reconstruction; positions are relative to the first gene's start codon

Regulated operons:
- hypD. Site: TTGTGTCGACAAAC at -71 (score 4.6). Genes: hypD (Meso_2568): 1-pyrroline-4-hydroxy-2-carboxylate deaminase (EC 3.5.4.22) # predicted.
- hypR. Site: ACGTGTTTACAATC at -143 (score 3.4). Genes: hypR (Meso_2569): Predicted regulator for proline and hydrohyproline utilization, GntR family.
